Sall3 (MGI:MGI:109295)
Organism: Mus musculus
Type: Gene Ontology causal activity model

Annotated activities:
- Sall3 acts causally upstream of or within negative regulation of smoothened signaling pathway [genetic interaction: PMID 19168674]
- Sall3 acts causally upstream of or within olfactory bulb interneuron development (results in development of main olfactory bulb) [mutant phenotype: PMID 18260139]
- Sall3 acts causally upstream of or within forelimb morphogenesis [genetic interaction: PMID 19168674]
- Sall3 acts causally upstream of or within hindlimb morphogenesis [genetic interaction: PMID 19168674]